MNXR201768: reaction in the MetaNetX namespace

Reaction: a 1,2-diacyl-sn-glycerol + inositol-1-phospho-N-(2-hydroxy-fatty acyl)-dihydroceramide = a 1,2-diacyl-sn-glycero-3-phospho-(1D-myo-inositol) + N-(2-hydroxy-fatty acyl)-dihydroceramide
Mass and charge balanced.
Compounds:
- a 1,2-diacyl-sn-glycerol (MNXM1108364; chebi:17815), C5H6O5*2, charge 0, SMILES [*]C(=O)OC[C@H](CO)OC([*])=O
- inositol-1-phospho-N-(2-hydroxy-fatty acyl)-dihydroceramide (MNXM1561187; chebi:192475), C12H21NO12P*2, charge -1, SMILES [*]C[C@@H](O)[C@H](COP(=O)([O-])O[C@@H]1[C@H](O)[C@H](O)[C@@H](O)[C@H](O)[C@H]1O)NC(=O)C([*])O
- a 1,2-diacyl-sn-glycero-3-phospho-(1D-myo-inositol) (MNXM1364165; chebi:57880), C11H16O13P*2, charge -1, SMILES [*]C(=O)OC[C@H](COP(=O)([O-])O[C@@H]1[C@H](O)[C@H](O)[C@@H](O)[C@H](O)[C@H]1O)OC([*])=O
- N-(2-hydroxy-fatty acyl)-dihydroceramide (MNXM1561186; chebi:192473), C6H11NO4*2, charge 0, SMILES [*]C[C@@H](O)[C@H](CO)NC(=O)C([*])O

The same reaction in each source database:
- Rhea 72623: N-(2-hydroxy-fatty acyl)-dihydroceramide + a 1,2-diacyl-sn-glycero-3-phospho-(1D-myo-inositol) = inositol-1-phospho-N-(2-hydroxy-fatty acyl)-dihydroceramide + a 1,2-diacyl-sn-glycerol
